The electron transport chain of M
Hydrogen is a preferred intermediate in the energy-conserving electron transport chain of Methanosarcina barkeri. Gargi Kulkarni, et al. Proc Natl Acad Sci U S A. 2009 Sep 15;106(37):15915-15920. PMC2747218, F1

The electron transport chain of M. barkeri has been proposed to comprise 2 energy-conserving systems, the F420H2:heterodisulfide oxidoreductase and the H2:heterodisulfide oxidoreductase. In the former system, F420H2 is oxidized by FpoF releasing 2 electrons that are transferred through FpoBCDI and then FpoAHJKLMN to membrane-soluble methanophenazine. This reaction is coupled to the pumping of 2 protons outside the cell. Reduction of methanophenazine consumes 2 protons from the cytoplasm, which subsequently are released outside the cell upon oxidation of MPH2. The electrons then are transferred through HdrED to reduce CoM-S-S-CoB with 2 protons from the cytoplasm. Alternatively, in the H2:heterodisulfide oxidoreductase, H2 is oxidized by Vht/Vhx to produce 2 protons outside the cell and 2 electrons that are transferred to MPH2, which then is used to reduce CoM-S-S-CoB. The dashed arrow represents a third possible energy-conserving mechanism that is proposed in this study. In this pathway, F420H2 is oxidized by the cytoplasmic hydrogenase Frh to generate H2. The H2 then diffuses outside the cell to the active site of membrane-bound hydrogenase Vht/Vhx, where it is reoxidized, resulting in the translocation of 2 protons via a H2-cycling mechanism. The electrons are passed through methanophenazine to CoM-S-S-CoB, as in the other 2 systems. In all 3 systems, the entire electron transport process leads to the net translocation of 4 protons (highlighted in red) outside the cell per 2 electrons transferred from F420H2 or H2 to the CoM-S-S-CoB. The electrochemical gradient generated is coupled to ATP synthesis via an A-type ATPase. Abbreviations: CoB-SH, coenzyme B; CoM-SH, coenzyme M; CoM-S-S-CoB, mixed disulfide of CoM-SH and CoB-SH; Cytb2, cytochrome b2; F420/F420H2, oxidized and reduced Factor 420; FAD, flavin adenine dinucleotide; [FeS], iron-sulfur cluster; Fpo, F420H2:phenazine oxidoreductase; Frh, F420-reducing hydrogenase; Hdr, heterodisulfide reductase; MP/MPH2, oxidized and reduced methanophenazine; [NiFe], bimetallic catalytic center; Vht/Vhx, methanophenazine-dependent hydrogenase.
